Reaction: NADH (MNXM10) + H(+) (MNXM1) + dTDP-4-dehydro-6-deoxy-alpha-D-allose (MNXM7334) = dTDP-6-deoxy-alpha-D-allose (MNXM7335) + NAD(+) (MNXM8)
Mass and charge balanced.
Compounds:
- NADH (MNXM10; chebi:57945), C21H27N7O14P2, charge -2, SMILES NC(=O)C1=CN([C@@H]2O[C@H](COP(=O)([O-])OP(=O)([O-])OC[C@H]3O[C@@H](N4C=NC5=C4N=CN=C5N)[C@H](O)[C@@H]3O)[C@@H](O)[C@H]2O)C=CC1
- H(+) (MNXM1; mnx:PROTON), H, charge 1, SMILES [H+]
- dTDP-4-dehydro-6-deoxy-alpha-D-allose (MNXM7334; chebi:76253), C16H22N2O15P2, charge -2, SMILES CC1=CN([C@H]2C[C@H](O)[C@@H](COP(=O)([O-])OP(=O)([O-])O[C@H]3O[C@H](C)C(=O)[C@@H](O)[C@H]3O)O2)C(=O)NC1=O
- dTDP-6-deoxy-alpha-D-allose (MNXM7335; chebi:74143), C16H24N2O15P2, charge -2, SMILES CC1=CN([C@H]2C[C@H](O)[C@@H](COP(=O)([O-])OP(=O)([O-])O[C@H]3O[C@H](C)[C@@H](O)[C@@H](O)[C@H]3O)O2)C(=O)NC1=O
- NAD(+) (MNXM8; chebi:57540), C21H26N7O14P2, charge -1, SMILES NC(=O)C1=CC=C[N+]([C@@H]2O[C@H](COP(=O)([O-])OP(=O)([O-])OC[C@H]3O[C@@H](N4C=NC5=C4N=CN=C5N)[C@H](O)[C@@H]3O)[C@@H](O)[C@H]2O)=C1

The same reaction in each source database:
- KEGG: dTDP-6-deoxy-D-allose + NAD+ <=> dTDP-4-oxo-6-deoxy-D-allose + NADH + H+
- Rhea: dTDP-6-deoxy-alpha-D-allose + NAD(+) = dTDP-4-dehydro-6-deoxy-alpha-D-allose + NADH + H(+)
- ModelSEED: NAD + dTDP-6-deoxy-D-allose = NADH + H+ + dTDP-4-oxo-6-deoxy-D-allose

Names: dTDP-6-deoxy-alpha-D-allose:NAD+ oxidoreductase; dTDP-4-dehydro-6-deoxy-alpha-D-gulose 4-ketoreductase
EC numbers: 1.1.1.364 (dTDP-4-dehydro-6-deoxy-alpha-D-gulose 4-ketoreductase)
Source identifiers: KEGG R06438, Rhea 36679, ModelSEED rxn39720
MetaNetX MNXR110247
